Tropane, piperidine and pyridine alkaloid biosynthesis in Clostridium luticellarii
Subsystem of Scott2024 - Genome-scale metabolic model of Clostridium luticellarii (BioModels MODEL2411260001), a genome-scale metabolic model of Clostridium luticellarii. It holds 2 reactions and 2 genes.
The model assigns no subsystems; reactions are grouped by the KEGG pathway of their KEGG reaction, so a group may be only a fragment of its pathway.

1. Lysine decarboxylase (LYSDC), EC 4.1.1.18
   H+ + L-Lysine -> 1,5-Diaminopentane + CO2  (cytosol)
   Genes: CLJU_RS16870 [PRR86275.1]

2. Phenylalanine transaminase (PHETA1), EC 2.6.1.57, 2.6.1.5, 2.6.1.9, 2.6.1.1
   2-Oxoglutarate + L-Phenylalanine <-> L-Glutamate + Phenylpyruvate  (cytosol)
   Genes: CLJU_RS02275 [PRR85721.1]